deacetylcephalosporin C biosynthesis (MetaCyc pathway)

3 reactions in ModelSEED biochemistry, ordered through shared intermediates.

1. Isopenicillin N <=> Penicillin N
  R04147, rxn02896; EC 5.1.1.17; dG'0 0.0 +/- 0.0 kcal/mol (eQuilibrator)
2. O2 + 2-Oxoglutarate + Penicillin N => H2O + CO2 + Succinate + DAOC
  penicillin-N,2-oxoglutarate:oxygen oxidoreductase (ring-expanding), rxn03613; EC 1.14.20.1
3. O2 + 2-Oxoglutarate + DAOC => CO2 + Succinate + Deacetylcephalosporin C
  R05229, rxn03544; EC 1.14.11.26

Classes: Antibiotic Biosynthesis; Secondary Metabolite Biosynthesis

Contained in: superpathway of penicillin, cephalosporin and cephamycin biosynthesis